Pathway figure: Visual description of the IL-31 and IL-33 cascades leading to the activation of the genes and the proteins involved in the development of inflammatory disorders
Paper: IL-33/IL-31 Axis: A Potential Inflammatory Pathway. Eleonora Di Salvo, et al. Mediators Inflamm. 2018;2018:3858032. PMC5866851, F2
Candidate Homo sapiens genes, from OCR of the figure and alias matching: IL33, ST2, OSMR, MYD88, IRAK4, CCL5, CCL17, CCL24, TNF, CCL2, CCL3, CXCL2

Caption: Visual description of the IL-31 and IL-33 cascades leading to the activation of the genes and the proteins involved in the development of inflammatory disorders. IL: interleukin; OSMR: oncostatin-M-specific receptor beta; IL-31-RA: interleukin-31 receptor A; JAK: Janus kinase; STAT: signal transducers and activators of transcription; PI3: phosphoinositide-3-kinase; AKT: protein kinase B; MAPK: mitogen-activated protein kinase; AD: atopic dermatitis; ST2: soluble receptor; IL-1RAcP: IL-1R accessory protein; TIR: toll/interleukin-1 receptor; MyD88: myeloid differentiation primary response protein; IRAK: interleukin-1 receptor-associated kinase; IKB: I kappa B; NF-κB: nuclear factor- (NF-) κB; ERK: extracellular signal-regulated kinase; JNK: Jun N-terminal kinases; Th: T helper; CCL: chemokine (C-C motif) ligand; TNF: tumor necrosis factor.
